Type: chemical
Organism: Homo sapiens

Targets:
- [this chemical] down-regulates MAP2K1 by chemical inhibition. Other
- [this chemical] down-regulates the activity of MAP2K1 by chemical inhibition. PMID 22037378
- [this chemical] down-regulates the activity of MAP2K2 by chemical inhibition. PMID 22037378
- [this chemical] down-regulates MAP2K2 by chemical inhibition. Other
- [this chemical] down-regulates MEK1/2 (protein family) by chemical inhibition. Other

Regulator: 2-(2-chloro-4-iodoanilino)-N-(cyclopropylmethoxy)-3,4-difluorobenzamide
Identifier: CHEBI:91353